One subsystem of iEcolC_1368, a genome-scale metabolic model of Escherichia coli ATCC 8739: 3 reactions and 3 genes.

reaction | equation | compartment | EC | gene rule | PMID
Glutarate-semialdehyde:NAD+ oxidoreductase | H2O + NAD+ + 5-Oxopentanoate ⇌ Glutarate + 2 H+ + NADH | cytosol | 1.2.1.20 | EcolC_1045 | -
Glutaryl-CoA synthetase | ATP + CoA + Glutarate → ADP + Glutaryl-CoA mitochondria + Phosphate | cytosol | 6.2.1.6 | EcolC_2927 | -
Piperideine dehydrogenase | 2 H2O + NAD+ + Piperideine → 5-Aminopentanoate + H+ + NADH | cytosol | 1.5.1 | EcolC_0575 | -

Genes: EcolC_1045, EcolC_2927, EcolC_0575

Subsystem: Lysine Metabolism